# Zoldonrasib (USAN/INN)
KEGG drug D13250

[Properties]
  Formula: C63H88F3N11O7
  Exact mass: 1167.6820
  Mol weight: 1168.44

[Efficacy]
  Antineoplastic

[Targets]
  KRAS* [HSA_VAR:3845v1]

[Pathways of the targets]
  Ras signaling pathway (hsa04014)
  PI3K-Akt signaling pathway (hsa04151)
  Pathways in cancer (hsa05200)

[Classification]
  Target-based classification of drugs > Not elsewhere classified > Environmental information processing > G protein > KRAS* [HSA_VAR:3845v1]

[Comment]
  Treatment of patients with advanced solid tumors harboring RAS G12D mutations

[Cross-references]
  PubChem: 527701153
